Organism: Homo sapiens

Steps in order:

Step 1. SeMet is converted to AdoSeMet by MAT
Methionine adenosyltransferases (MAT multimers) consisting of a S-adenosylmethionine synthase isoform type-1 (MAT1A) homodimer and a MAT1A: S-adenosylmethionine synthase isoform type-2 (MAT2A) heterodimer are responsible for the conversion of selenomethionine (SeMet) and ATP into Se-adenosylselenomethionine (AdoSeMet), orthophosphate (Pi), and diphosphate (PPi) (Kajander et al. 1990).
Reaction: H2O + SeMet + ATP → AdoSeMet + Pi + PPi
Location: cytosol
Catalysed by: MAT1A multimers, selenomethionine adenosyltransferase activity
Where:
  SeMet = L-selenomethionine zwitterion
  AdoSeMet = L-adenosylselenomethionine zwitterion
  MAT1A multimers = any of MAT1A:K+:2Mg2+ tetramer, MAT1A:K+:2Mg2+ dimer
  MAT1A:K+:2Mg2+ tetramer = complex of 4 MAT1A:K+:2Mg2+
  MAT1A:K+:2Mg2+ = complex of 2 Mg2+, MAT1A, K+
  MAT1A:K+:2Mg2+ dimer = complex of 2 MAT1A:K+:2Mg2+
PMID: 2339986
Followed by: step 2

Step 2. AdoSeMet is converted to AdeSeHCys by MetTrans(1)
A set of methyltransferases (MetTrans(1)) consisting of the proteins histamine-N-methyltransferase (HNMT), glycine-N-methyltransferase (GNMT), and nicotinamide-N-methyltransferase (NNMT) remove a methyl group from adenosylselenomethionine (AdoSeMet) to leave adenosylselenohomocysteine (AdeSeHCys). This reaction is inferred from the event in rat involving the set of methyltransferases (MetTrans(2)) consisting of the proteins histamine-N-methyltransferase (Hnmt), glycine-N-methyltransferase (Gnmt), and nicotinamide-N-methyltransferase (Nnmt) (Kajander et al. 1991).
Reaction: AdoSeMet + Hist,NAM,Gly → AdeSeHCys + MeHist,N1MNA,MeGly + H+
Location: cytosol
Catalysed by: MetTrans(1), selenol Se-methyltransferase activity
Where:
  Hist,NAM,Gly = any of Hist, NAM, L-glycine
  Hist = histaminium
  NAM = nicotinamide
  L-glycine = glycine zwitterion
  AdeSeHCys = L-adenosylselenohomocysteine
  MeHist,N1MNA,MeGly = any of MeHist, MNA, SARC
  MeHist = N(tele)-methylhistaminium
  MNA = 1-methylnicotinamide
  SARC = sarcosine zwitterion
  MetTrans(1) = any of GNMT, HNMT, NNMT
PMID: 1711890
Followed by: step 3

Step 3. AdeSeHCys is hydrolysed to SeHCys by AHCY
Adenosylhomocysteinase (AHCY) is involved in the hydrolysis of adenosylselenohomocysteine (AdeSeHCys) into adenosine and selenohomocysteine (SeHCys). This reaction is inferred from the event in rat involving the protein adenosylhomocysteinase (Ahcy) (Kajander et al. 1991, Kajander and Raina 1981).
Reaction: AdeSeHCys + H2O → SeHCys + Ade-Rib
Location: cytosol
Catalysed by: AHCY, adenosylselenohomocysteinase activity
Where:
  SeHCys = L-selenohomocysteine zwitterion
  Ade-Rib = adenosine
PMID: 7305945, 1711890
Followed by: step 4

Step 4. SeHCys and Ser are dehydrated into SeCysta by CBS
Cystathionine beta-synthase (CBS) is involved in the dehydration of selenohomocysteine (SeHCys) and serine that produces selenocystathionine (SeCysta). This reaction is inferred from the event in rat involving the protein cystathionine beta-synthase (Cbs) (Esaki et al. 1981).
Reaction: Ser + SeHCys → SeCysta + H2O
Location: cytosol
Catalysed by: PXLP-K119-CBS tetramer, selenocystathionine beta-synthase activity
Where:
  Ser = L-serine zwitterion
  SeCysta = L-selenocystathionine zwitterion
  PXLP-K119-CBS tetramer = complex of 2 ferroheme, 4 PXLP-K119-CBS
  ferroheme = ferroheme b(2-)
  PXLP-K119-CBS: with N6-pyridoxal phosphate-L-lysine at 119
PMID: 6456763
Followed by: step 5

Step 5. SeCysta is hydrolysed to Sec by PXLP-K212-CTH
Cystathionine gamma-lyase (CTH) homotetramer is involved in the hydrolysis of selenocystathionine (SeCysta) into selenocysteine (Sec), ammonia and 2-oxobutanoic acid by an alpha,gamma-elimination reaction. This reaction is inferred from the event in rat involving the protein cystathionine gamma-lyase (Cth) homotetramer (Esaki et al. 1981).
Reaction: SeCysta + H2O → NH4+ + 2OBUTA + Sec
Location: cytosol
Catalysed by: PXLP-K212-CTH tetramer, selenocystathionine gamma-lyase activity
Where:
  2OBUTA = 2-oxobutanoate
  Sec = L-selenocysteine zwitterion
  PXLP-K212-CTH tetramer = complex of 4 PXLP-K212-CTH
  PXLP-K212-CTH: with N6-pyridoxal phosphate-L-lysine at 212
PMID: 6456763
Followed by: step 6

Step 6. Sec is reduced to H2Se by PXLP-K259-SCLY dimer
Selenocysteine lyase (SCLY) homodimer is involved in the reduction of selenocysteine (Sec) to hydrogen selenide (H2Se) and alanine (Ala) (Daher and Van Lente 1992).
Reaction: Sec + AH2 → L-Ala + A + H+ + HSe(-)
Location: cytosol
Catalysed by: PXLP-K259-SCLY dimer, selenocysteine lyase activity (EC 4.4.1.16)
Where:
  AH2 = hydrogen donor
  L-Ala = L-alanine zwitterion
  A = hydrogen acceptor
  HSe(-) = selanide
  PXLP-K259-SCLY dimer = complex of 2 PXLP-K259-SCLY
  PXLP-K259-SCLY: with N6-pyridoxal phosphate-L-lysine at 259
PMID: 1483038, 20164179
Followed by: step 10
Leads on, in another pathway, to: SEPHS2 phosphorylates H2Se to form SELP

Step 7. Excess SeMet is cleaved into MeSeH by PXLP-K212-CTH
Excess selenomethionine (SeMet) undergoes an alpha,gamma-elimination reaction by cystathionine gamma-lyase (CTH) to produce methylselenol aka methaneselenol (MeSeH), ammonia, and 2-oxobutanoic acid. This reaction is inferred from the event in mouse involving the protein cystathionine gamma-lyase (Cth) (Okuno et al. 2001, Okuno et al. 2005, Okuno et al. 2006).
Reaction: H2O + SeMet → NH4+ + 2OBUTA + MeSeH
Location: cytosol
Catalysed by: PXLP-K212-CTH tetramer, selenomethionine gamma-lyase activity
Where:
  MeSeH = methylselenol
PMID: 16037612, 11578145, 16444005
Followed by: step 9
Leads on, in another pathway, to: MeSeH is methylated to Me2Se by MeSeH methyltransferase

Step 8. MeSec is hydrolysed to MeSeH by PXLP-K212-CTH
Methylselenocysteine (MeSec) undergoes an alpha,gamma-elimination reaction by cystathionine gamma-lyase (CTH) to produce methylselenol aka methaneselenol (MeSeH), ammonia, and pyruvic acid. This reaction is inferred from the event in rat involving the protein cystathionine gamma-lyase (Cth) (Pinto et al. 2011, Suzuki et al. 2007).
Reaction: MeSec + H2O → NH4+ + MeSeH + Pyruvate
Location: cytosol
Catalysed by: PXLP-K212-CTH tetramer, obsolete methylselenocysteine deselenhydrase activity
Where:
  MeSec = Se-methyl-L-selenocysteine zwitterion
PMID: 20383543, 17451884
Followed by: step 9
Leads on, in another pathway, to: MeSeH is methylated to Me2Se by MeSeH methyltransferase

Step 9. MeSeH is hydrolysed to H2Se by methylselenol demethylase
A yet to be identified enzyme with methylselenol demethylase (MSDM) activity is involved in the hydrolysis of methylselenol aka methaneselenol (MeSeH) into hydrogen selenide (H2Se) and methanol. This reaction is inferred from the event in rat (Suzuki et al. 2007, Ohta and Suzuki 2008).
Reaction: MeSeH + H2O → MeOH + HSe(-)
Location: cytosol
Catalysed by: MSDM, methylselenol demethylase activity
Where:
  MeOH = methanol
PMID: 17988700, 17451884
Follows, from another pathway: MeSeOH is reduced to MeSeH by TXNRD1; MeSebGalNac is hydrolysed to MeSeH and bGalNac
Followed by: step 10
Leads on, in another pathway, to: SEPHS2 phosphorylates H2Se to form SELP

Step 10. H2Se is methylated to MeSeH by H2Se methyltransferase
A yet to be identified enzyme with hydrogen selenide methyltransferase (HSeMT) activity is involved in the methylation of hydrogen selenide (H2Se) into methylselenol aka methaneselenol (MeSeH) in tandem with S-adenosylmethionine (AdoMet) transforming into S-adenosylhomocysteine (AdoHcy). This reaction is inferred from the event in rat (Ohta and Suzuki 2008, Hsieh and Ganther 1977).
Reaction: SAM + HSe(-) → MeSeH + SAH
Location: cytosol
Catalysed by: HSeMT, hydrogen selenide methyltransferase activity
Where:
  SAM = S-adenosyl-L-methionine zwitterion
  SAH = S-adenosyl-L-homocysteine zwitterion
PMID: 17988700, 14705
Follows, from another pathway: SeO3(2-) is reduced to H2Se by TXNRD1; GSSeH condenses with GSH to form H2Se and GSSG
Followed by: step 9
Leads on, in another pathway, to: MeSeH is methylated to Me2Se by MeSeH methyltransferase

Genes (8): AHCY, CBS, CTH, GNMT, HNMT, MAT1A, NNMT, SCLY

These steps make up the pathway: Metabolism of ingested SeMet, Sec, MeSec into H2Se
Reactome R-HSA-2408508; GO: selenium compound metabolic process (GO:0001887)

Parent pathway: Selenoamino acid metabolism

Inorganic (selenite, SeO3(2-); and selenate, SeO4(2-)) and organic (selenocysteine, Sec; and selenomethionine, SeMet) forms of selenium can introduced in the diet where they are transformed into the intermediate selenide (Se(2-)) through the trans-selenation pathway, selenocysteine lyase (SCLY), and cystathionine gamma-lyase (CTH).
PMID: 20383543, 6456763